CETN2-RAD23A-XPC complex
Homo sapiens, CORUM

It is assumed that, in analogy to the CETN2-RAD23B-XPC complex, the CETN2-RAD23A-XPC complex in involved in nucleotide excision repair.

Synonyms: CEN2-HR23A-XPC complex
Functions: nucleus; nucleotide-excision repair
Cell line: HeLa cells
Purification: coimmunoprecipitation; cosedimentation through density gradient; ion exchange chromatography
Reference: PMID 11279143

Subunits (3):
- CETN2 (centrin 2): Centrin-2
- RAD23A (RAD23 nucleotide excision repair protein A): UV excision repair protein RAD23 homolog A
- XPC (XPC complex subunit, DNA damage recognition and repair factor): DNA repair protein complementing XP-C cells
